Psen1: innate immunity interactions
Curated in InnateDB. Organism: Mus musculus.

Complex of 3 interactors (physical interaction; CDH1 dna). coimmunoprecipitation, fibroblast, connective tissue, PMID 16126725